Acetylcysteine
Caenorhabditis elegans, Comparative Toxicogenomics Database, MeSH D000111

Interactions in context:
- Acetylcysteine inhibits the reaction [EGL-9 gene mutant form results in increased susceptibility to Silver analog] (PMID 23583631)
- Acetylcysteine inhibits the reaction [EGL-9 gene mutant form results in increased susceptibility to Silver Nitrate] (PMID 23583631)
- Acetylcysteine inhibits the reaction [FMO-2 gene mutant form results in increased susceptibility to Silver analog] (PMID 23583631)
- Acetylcysteine inhibits the reaction [FMO-2 gene mutant form results in increased susceptibility to Silver Nitrate] (PMID 23583631)
- Acetylcysteine inhibits the reaction [HIF-1 gene mutant form results in increased susceptibility to Silver analog] (PMID 23583631)
- Acetylcysteine inhibits the reaction [Paraquat results in increased expression of HIF-1 mRNA] (PMID 23583631)
- Acetylcysteine inhibits the reaction [Silver analog results in increased expression of HIF-1 mRNA] (PMID 23583631)
- Acetylcysteine inhibits the reaction [Silver Nitrate results in increased expression of HIF-1 mRNA] (PMID 23583631)

Effects on cell and tissue processes:
- Acetylcysteine affects the reaction [[sodium arsenite results in increased abundance of arsenite] which affects determination of adult lifespan] (PMID 23534459)
- Acetylcysteine inhibits the reaction [Silicon Dioxide results in increased negative regulation of brood size] (PMID 32147635)
- Acetylcysteine inhibits the reaction [lead nitrate results in decreased neuron projection development], in Sensory Receptor Cells (PMID 22894110)
- Acetylcysteine inhibits the reaction [Silicon Dioxide results in increased positive regulation of apoptotic process], in Germ Cells (PMID 32147635)
- Acetylcysteine inhibits the reaction [lead nitrate results in decreased positive regulation of oxygen metabolic process], in Tissues (PMID 22894110)
- Acetylcysteine inhibits the reaction [lead nitrate results in increased positive regulation of reactive oxygen species biosynthetic process], in Tissues (PMID 22894110)
- Acetylcysteine inhibits the reaction [lead nitrate results in increased protein oxidation], in Tissues (PMID 22894110)
- Acetylcysteine inhibits the reaction [lead nitrate results in increased response to stress], in Tissues (PMID 22894110)
- Acetylcysteine inhibits the reaction [lead nitrate results in decreased thermotaxis] (PMID 22894110)
